adenine and adenosine salvage III

Organism: Homo sapiens
Source: HumanCyc 17.1

Reactions in order:
1. α-D-ribose-1-phosphate + adenine <=> adenosine + phosphate (EC 2.4.2.1; ADENPHOSPHOR-RXN)
   no enzyme is linked to this step in the database
2. adenosine + H2O => ammonia + inosine (EC 3.5.4.4; ADENODEAMIN-RXN)
   enzyme: adenosine deaminase, encoded by ADA; inhibited by 2'-deoxycoformycin, EHNA; evidence: experimental, PMID 12381379, 6947796. Note: The reaction catalyzed by the human enzyme is considered to be physiologically irreversible in the left to right direction (in [PMID 12381379] and in [PMID 6947796]). This has also been stated for the purified bovine [PMID 10704207] and recombinant murine [PMID 9622483] enzymes. This enzyme activity is composed of two isozymes ADA1 and ADA2. The physiological role of ADA2 is unknown, although it is secreted by stimulated monocytes and has been identified as a member of a new class of ADA-related growth factors [PMID 16542154, 15926889]. ADA1 has been purified from human liver and characterized. It was found to bind to and co-purify with dipeptidyl peptidase IV (ADA-binding protein, EC 3.4.14.5) [PMID 12381379]. Dipeptidyl peptidase IV is an integral type II membrane glycoprotein that is located on some cell surfaces and is also found in soluble form in serum. It acts as a receptor for adenosine deaminase and can mediate signaling and proliferation of T-lymphocytes (in [PMID 15213224]). Adenosine deaminase has also been purified from human leukemic granulocytes and characterized [PMID 6947796]. The human liver enzyme was determined to be monomeric by gel filtration chromatography and SDS-PAGE [PMID 12381379]. An inherited deficiency of this enzyme is the major metabolic cause of severe combined immunodeficiency disease (reviewed in [PMID 16176880]). The crystal structure of the bovine enzyme has been determined [PMID 12554940]. Specific inhibitors of malarial parasite adenosine deaminase that do not inhibit human deaminase have been developed and are of interest in antimalarial drug development [PMID 17488013].
   enzyme: tRNA-specific adenosine deaminase-like protein 3, encoded by ADAT3
3. phosphate + inosine <=> α-D-ribose-1-phosphate + hypoxanthine (EC 2.4.2.1; INOPHOSPHOR-RXN)
   enzyme: inosine phosphorylase, encoded by PNP; evidence: experimental, PMID 114517. Note: This enzyme catalyzes cleavage of the glycosidic bond of purine ribonucleosides (and also of purine deoxyribonucleosides) in the presence of phosphate which acts as a second substrate, producing the purine base and α-D-ribose-1-phosphate. This phosphorolysis is reversible with the natural substrates of the enzyme (reviewed in [PMID 11337031]). Unlike the prokaryotic enzyme, adenosine is not a natural substrate for mammalian purine nucleoside phosphorylase (in [PMID 12180982]). xanthosine has been shown to be a substrate for phosphorolysis by mammalian purine nucleoside phosphorylase, but it had a higher Km than guanosine at the pHs tested [PMID 12180982] and reviewed in [PMID 15218545]. The human purine nucleoside phosphorylase (PNP) protein catalyzes the reversible phosphorolysis of the purine nucleosides and deoxynucleosides inosine, guanosine, deoxyinosine and deoxyguanosine [PMID 412851, 6087295]. In addition, since arsenate is chemically similar to phosphate, it can substitute for phosphate, resulting in the formation of ribose-1-arsenate [PMID 12018991]. On the basis of structural studies, two families of purine nucleoside phosphorylases have been proposed. Nucleoside phosphorylase-1 enzymes are trimeric or tetrameric with a single domain subunit. Nucleoside phosphorylase-2 enzymes are dimeric and have a two-domain subunit [PMID 11743878]. The human enzyme has been cloned from a liver cDNA library, overexpressed in Escherichia coli and purified [PMID 12509998]. In another report, structure-function relationships of the purified, recombinant enzyme expressed in Escherichia coli were investigated using site-directed mutagenesis, molecular modeling, molecular dynamics simulation and stopped-flow fluoresence techniques [PMID 18234834]. The enzyme functions in the direction of phosphorolysis in mammalian purine degradation via coupling with EC 3.5.4.3 and EC 1.17.1.4 (see pathway guanosine nucleotides degradation III). It also produces purine substrates used by EC 2.4.2.8 in purine salvage (see guanine and guanosine salvage I and guanine and guanosine salvage II). High purine nucleoside phosphorylase activity is found in human erythrocytes, peripheral lymphocytes, granulocytes and in the kidney. A deficiency of the enzyme in humans is associated with immunodeficiency due to impairment of T-cell function. In addition, the human enzyme is a target for drug development to treat conditions of inappropriate T-cell activation. In [PMID 12509998] and reviewed in [PMID 11337031]. The native human erythrocyte enzyme is a homotrimer [PMID 413564, 6771283], although one report suggested a dimer [PMID 114517]. A later crystal structure confirmed a homotrimer [PMID 2104852]. The subunits of the native enzyme showed isoelectric heterogeneity [PMID 412851, 114517].
4. 5-phospho-α-D-ribose 1-diphosphate + hypoxanthine => diphosphate + IMP (EC 2.4.2.8; HYPOXANPRIBOSYLTRAN-RXN)
   enzyme: hypoxanthine phosphoribosyltransferase, encoded by HPRT1; cofactors: Mg2+; evidence: experimental, PMID 9132023, 6093778. Note: Hypoxanthine-guanine phosphoribosyltransferase catalyzes the Mg2+-dependent synthesis of IMP and GMP by addition of the 6-oxopurine bases hypoxanthine, or guanine, respectively to the 1-β position of 5-phospho-α-D-ribose 1-diphosphate. In this sequential reaction, 5-phospho-α-D-ribose 1-diphosphate binds to the free enzyme before the purine base. Following covalent coupling, diphosphate is released before the purine nucleoside monophosphate (in [PMID 15990111]). The detailed sequential kinetic mechanism has been studied in both the forward (favored) and reverse directions using the human recombinant enzyme. Product release is the rate-limiting catalytic step [PMID 9132023]. The purified human brain enzyme had Km values for hypoxanthine and 5-phospho-α-D-ribose 1-diphosphate of 50 μM and 111 μM, respectively. GMP and IMP competitively inhibited with respect to 5-phospho-α-D-ribose 1-diphosphate, but not hypoxanthine [PMID 3091416]. Unpurified recombinant enzyme expressed in Escherichia coli was compared with unpurified enzyme from erythrocytes and lymphoblasts. The Km values for guanine were similar, but those for 5-phospho-α-D-ribose 1-diphosphate differed significantly in the case of the erythrocyte enzyme, possibly due to oxidation of the preparation [PMID 2223882]. The native apparent molecular mass was determined by polyacrylamide gradient gel electrophoresis [PMID 6093778]. Hypoxanthine-guanine phosphoribosyltransferase (HGPRTase) belongs to the phosphoribosyltransferase (PRTase) enzyme family [PMID 10816600]. It is a critical enzyme in the purine salvage pathway (see pathway xanthine and xanthosine salvage). The crystal structure of the enzyme has been determined in both the free state [PMID 15990111] and complexed with IMP [PMID 9132023], GMP [PMID 8044844], or substrate analogs [PMID 19527031, 10338013, 10360366]. The HGPRTase of protozoan parasites is of interest as a drug target, due to the dependence of parasites on purine salvage pathways for survival (in [PMID 9132023]). A variety of inherited mutations in the gene encoding this enzyme cause a spectrum of clinical disease phenotypes. Mutations resulting in severe deficiency cause the Lesch-Nyhan syndrome, an X-linked recessive disorder characterized by hyperuricemia and neurologic dysfunction including severe motor disability and self-injurious behavior. Other mutaions causing partial deficiency result in only parts of the full syndrome, such as hyperuricemia resulting in gout or nephropathy, without severe neurologic dysfunction. As of 2004, over 300 mutations have been identified (in [PMID 1301916] and in [PMID 15571220]). HGPRTase activity is found in liver, erythrocytes and nervous tissue (in [PMID 9132023]). Activity is highest in brain. Native enzyme has been purified from human brain and its properties compared with the erythrocyte enzyme. The brain enzyme was shown to be a homotetramer [PMID 6093778], as was determined for the erythrocyte enzyme [PMID 659426]. It showed isoelectric heterogeneity and a pH optimum of 9.0, comparable with the enzyme from other sources [PMID 6093778]. The brain and erythrocyte enzymes were immunologically identical [PMID 3091416]. HGPRTase has been stated to be a soluble, cytoplasmic enzyme (in [PMID 2223882].
   enzyme: Hypoxanthine-guanine phosphoribosyltransferase, encoded by HPRT1; located in cytoplasm. Note: The subunit apparent molecular mass was determined by SDS-PAGE [PMID 6093778].

Genes (8): ADA, ADAT3, PNP, HPRT1, ADA2, ADAD1, ADAD2, LACC1

Identifier: PWY-6609
Synonyms: adenosine nucleotides salvage III
Pathway class: Adenine and Adenosine Salvage
Evidence: computational, experimental
References: PMID 11337031

Summary:
Adenosine nucleotides can be synthesized de novo. In that route AMP (AMP) is synthesized via IMP (IMP) and adenylosuccinate, which is converted to AMP by the action of adenylosuccinate lyase (see superpathway of adenosine nucleotides de novo biosynthesis II). Note that the free base adenine or the ribonucleoside adenosine are not produced via the de novo pathway. Many organisms can also recycle adenosine nucleotides by a combination of degradation and salvage pathways. The degradation pathways are responsible for the conversion of the nucleotides to the nucleoside (adenosine) and free base form (adenine), and further degradation to compounds that can be catabolized to basic building blocks (for example, see adenosine nucleotides degradation II). The distinction between nucleoside degradation and recycling is not always straight forward. This pathway shares several steps with the pathway adenosine nucleotides degradation II. However, this salvage pathway starts with adenine (which is often transported into the organism) and ends with IMP, leading to biosynthesis of nucleotides, while the degradation pathway starts with the nucleotide form (AMP) and ends with urate, which in most organisms is degraded further. A key enzyme in this pathway is adenosine deaminase, which converts adenosine to inosine. This has been shown to be the main form of adenosine degradation by the fungi Aspergillus terricola [PMID 7551735] and Penicillium palitans [PMID 15812856].
